Possible Homo sapiens genes, matched automatically to the figure's text: SOS1, ABI2, ALDH18A1, IL6, GIPC1, SLC7A2, GIT2, TRPV5, RPL35A

Caption: Schematic of RING zinc finger protein regulation of plant adaptation to abiotic stress. ➀ Expression of stress-responsive genes; ➁ ABA pathway; ➂ ubiquitination pathway; ➃ Ca2+ and ROS signaling pathway.
Paper: RING Zinc Finger Proteins in Plant Abiotic Stress Tolerance. Guoliang Han, et al. Front Plant Sci. 2022;13:877011. PMC9047180, F2
Pathway figure: RING Zinc Finger Proteins in Plant Abiotic Stress Tolerance
